MNXR201947: reaction in the MetaNetX namespace

Reaction: GDP (MNXM1103285) [side 1] + CTP (MNXM1103718) [side 2] = GDP (MNXM1103285) [side 2] + CTP (MNXM1103718) [side 1]
Mass and charge balanced. Transport between compartments.
Compounds:
- GDP (MNXM1103285; chebi:58189), C10H12N5O11P2, charge -3, SMILES NC1=NC2=C(N=CN2[C@@H]2O[C@H](COP(=O)([O-])OP(=O)([O-])[O-])[C@@H](O)[C@H]2O)C(=O)N1
- CTP (MNXM1103718; chebi:37563), C9H12N3O14P3, charge -4, SMILES NC1=NC(=O)N([C@@H]2O[C@H](COP(=O)([O-])OP(=O)([O-])OP(=O)([O-])[O-])[C@@H](O)[C@H]2O)C=C1

The same reaction in each source database:
- Rhea 73623: CTP(out) + GDP(in) = CTP(in) + GDP(out)
